Caption: Metabolic compartmentalization of the Kennedy pathway for de novo glycerophospholipid biosynthesis and the sphingomyelin cycle in sphingolipid metabolism
Paper: It’s a lipid’s world: Bioactive lipid metabolism and signaling in neural stem cell differentiation. Erhard Bieberich. Neurochem Res. ;37(6):1208-1229. PMC3343224, F3
Pathway figure: Metabolic compartmentalization of the Kennedy pathway for de novo glycerophospholipid biosynthesis and the sphingomyelin cycle in sphingolipid metabolism
